Reaction: H2O + O2 + L-Ornithine <-> NH3 + H2O2 + 5-Amino-2-oxopentanoate (SABIO-RK)

Agkistrodon rhodostoma: L-amino-acid oxidase (EC 1.4.3.2).
  - L-Ornithine + H2O + O2 => H2O2 + NH3 + 5-Amino-2-oxopentanoate; rate law Michaelis-Menten; pH 8.5, 25 °C; kcat 2.2 s^-1, Km(L-Ornithine) 0.0123 M, kcat/Km(L-Ornithine) 165.4 M^-1 s^-1, concentration(unknown compound) 0.002 to 0.007 mg/ml
Naja kaouthia: L-amino-acid oxidase (EC 1.4.3.2), P0C2D4. Source: Purification and properties of the L-amino acid oxidase from monocellate cobra (Naja naja kaouthia) venom (PMID 1612186).
  - L-Ornithine + H2O + O2 => NH3 + H2O2 + 5-Amino-2-oxopentanoate; tissue venom; rate law Michaelis-Menten; pH 8.5, 25 °C; Km(L-Ornithine) 0.0435 M, kcat/Km(L-Ornithine) 112.9 M^-1 s^-1, concentration(unknown compound) 0.0024 mg/ml, kcat 4.91 s^-1
Ophiophagus hannah: L-amino-acid oxidase (EC 1.4.3.2).
  - L-Ornithine + O2 + H2O => 5-Amino-2-oxopentanoate + H2O2 + NH3; rate law Michaelis-Menten; pH 8.5, 25 °C; Km(L-Ornithine) 0.00017 M, concentration(unknown compound) 0.005 mg/ml, kcat/Km(L-Ornithine) 2.938e+05 M^-1 s^-1, kcat 50.7 s^-1